Organism: Drosophila melanogaster

Steps in order:

Step 1: Phosphorylated REL-68 transports from the cytosol to the nucleus
Reaction: Phospho REL-68 [cytosol] → Phospho REL-68 [nucleoplasm]
The phosphorylated N-terminal cleaved domain of Relish (REL-68) translocates from the cytosol to the nucleus. The corresponding phosphorylated C-terminal cleaved domain (REL-49) remains in the cytoplasm.
Where:
  Phospho REL-68: with phosphorylated residue
Evidence (PubMed): 12732719, 11269501
Follows, from another pathway: Phosphorylated REL is cleaved by and dissociates from DREDD in the PGN:PGRP-LC oligomer receptor 'signalling complex'; Phosphorylated REL is cleaved by and dissociates from DREDD in the monomeric PGN:PGRP-LE oligomer receptor 'signalling complex'
Next: step 2

Step 2: Phosphorylated REL-68 forms a complex with PCAF at its target gene and activates transcription
Reaction: PCAF (Gcn5) + Phospho REL-68 → Phospho REL-68:PCAF
Compartment: nucleoplasm
In the nucleus, phosphorylated Relish (REL-68) forms a complex with the histone acetyltransferase, PCAF, at its target gene and transcription is activated.
Where:
  Phospho REL-68:PCAF = complex of PCAF (Gcn5), Phospho REL-68
Evidence (PubMed): 17803358, 12732719, 11269501, 10409696, 15640802
Next: step 3

Step 3: AP-1 transcription factor forms a complex with STAT92E and DSP1 which displaces REL-68 from its target gene
Reaction: STAT92E + Phospho REL-68:PCAF + DSP1 + JRA:KAY → PCAF (Gcn5) + Phospho REL-68 + JRA:KAY:DSP1:STAT92E
Compartment: nucleoplasm
When the JNK pathway is activated, the AP-1 transcription factor, a complex Jun-related antigen (JRA) and Kayak (KAY), forms a complex with the HMG protein, dorsal switch protein (DSP1) and STAT92E transcription factor (involved in the JAK/STAT pathway). This 'repressosome complex' and phosphorylated Relish (REL-68) are mutually exclusive in binding to this gene and so phosphorylated REL-68 is displaced from its target gene.
Where:
  JRA:KAY = complex of JRA, KAY
  JRA:KAY:DSP1:STAT92E = complex of STAT92E, JRA, KAY, DSP1
Evidence (PubMed): 17803358, 15640802
Next: step 2, step 4

Step 4: AP-1:DSP1:STAT92E complex recruits RPD3 and represses transcription of the REL-68 target gene
Reaction: RPD3 (HDAC1) + JRA:KAY:DSP1:STAT92E → RPD3:JRA:KAY:DSP1:STAT92E
Compartment: nucleoplasm
The 'repressosome complex' recruits the histone deacetylase RPD3 aka HDAC1 to the Relish target gene resulting in repression of its transcription. This is an example of the JNK pathway downregulating the Imd pathway.
Where:
  RPD3:JRA:KAY:DSP1:STAT92E = complex of RPD3 (HDAC1), STAT92E, JRA, KAY, DSP1
Evidence (PubMed): 17803358, 15640802

Members (7): Dsp1, Gcn5, HDAC1, Jra, Rel, Stat92E, kay

Name of the pathway: Transcriptional activtion and repression of REL-68 target genes
Reactome R-DME-209394

Part of: Imd pathway

Spatzle (SPZ) dimer binding leads to Toll (TL) receptor homodimerisation and activation.
Evidence (PubMed): 15199954